CDYL: innate immunity interactions
Curated in InnateDB. Organism: Homo sapiens.

- RICTOR interacts with CDYL (physical association). coimmunoprecipitation, kidney cell line, PMID 17461779